Organism: Ovis aries (Sheep)

Member: Cytochrome P450 1A1, gene CYP1A1, UniProt P56591, EC 1.14.14.1, 4.2.1.152
  an alcohol + oxidized [NADPH--hemoprotein reductase] + H2O + H(+) => an organic molecule + reduced [NADPH--hemoprotein reductase] + O2 [RHEA:17149]
  estrone + reduced [NADPH--hemoprotein reductase] + O2 => 2-hydroxyestrone + oxidized [NADPH--hemoprotein reductase] + H2O + H(+) [RHEA:47208]
  estrone + reduced [NADPH--hemoprotein reductase] + O2 => 4-hydroxyestrone + oxidized [NADPH--hemoprotein reductase] + H2O + H(+) [RHEA:47292]
  estrone + reduced [NADPH--hemoprotein reductase] + O2 => 6alpha-hydroxyestrone + oxidized [NADPH--hemoprotein reductase] + H2O + H(+) [RHEA:47308]
  estrone + reduced [NADPH--hemoprotein reductase] + O2 => 15alpha-hydroxyestrone + oxidized [NADPH--hemoprotein reductase] + H2O + H(+) [RHEA:47312]
  estrone + reduced [NADPH--hemoprotein reductase] + O2 => 16alpha-hydroxyestrone + oxidized [NADPH--hemoprotein reductase] + H2O + H(+) [RHEA:47204]
  17beta-estradiol + reduced [NADPH--hemoprotein reductase] + O2 => 2-hydroxy-17beta-estradiol + oxidized [NADPH--hemoprotein reductase] + H2O + H(+) [RHEA:47212]
  17beta-estradiol + reduced [NADPH--hemoprotein reductase] + O2 => 4-hydroxy-17beta-estradiol + oxidized [NADPH--hemoprotein reductase] + H2O + H(+) [RHEA:47280]
  17beta-estradiol + reduced [NADPH--hemoprotein reductase] + O2 => 6alpha-hydroxy-17beta-estradiol + oxidized [NADPH--hemoprotein reductase] + H2O + H(+) [RHEA:47284]
  17beta-estradiol + reduced [NADPH--hemoprotein reductase] + O2 => 7alpha-hydroxy-17beta-estradiol + oxidized [NADPH--hemoprotein reductase] + H2O + H(+) [RHEA:47288]
  17beta-estradiol + reduced [NADPH--hemoprotein reductase] + O2 => 15alpha-hydroxy-17beta-estradiol + oxidized [NADPH--hemoprotein reductase] + H2O + H(+) [RHEA:47276]
  (5Z,8Z,11Z)-eicosatrienoate + reduced [NADPH--hemoprotein reductase] + O2 => 19-hydroxy-(5Z,8Z,11Z)-eicosatrienoate + oxidized [NADPH--hemoprotein reductase] + H2O + H(+) [RHEA:50076]
  (5Z,8Z,11Z,14Z)-eicosatetraenoate + reduced [NADPH--hemoprotein reductase] + O2 => 16-hydroxy-(5Z,8Z,11Z,14Z)-eicosatetraenoate + oxidized [NADPH--hemoprotein reductase] + H2O + H(+) [RHEA:49972]
  (5Z,8Z,11Z,14Z)-eicosatetraenoate + reduced [NADPH--hemoprotein reductase] + O2 => 17-hydroxy-(5Z,8Z,11Z,14Z)-eicosatetraenoate + oxidized [NADPH--hemoprotein reductase] + H2O + H(+) [RHEA:49968]
  (5Z,8Z,11Z,14Z)-eicosatetraenoate + reduced [NADPH--hemoprotein reductase] + O2 => 18-hydroxy-(5Z,8Z,11Z,14Z)-eicosatetraenoate + oxidized [NADPH--hemoprotein reductase] + H2O + H(+) [RHEA:39811]
  (5Z,8Z,11Z,14Z)-eicosatetraenoate + reduced [NADPH--hemoprotein reductase] + O2 => 19-hydroxy-(5Z,8Z,11Z,14Z)-eicosatetraenoate + oxidized [NADPH--hemoprotein reductase] + H2O + H(+) [RHEA:39759]
  (5Z,8Z,11Z,14Z,17Z)-eicosapentaenoate + reduced [NADPH--hemoprotein reductase] + O2 => 19-hydroxy-(5Z,8Z,11Z,14Z,17Z)-eicosapentaenoate + oxidized [NADPH--hemoprotein reductase] + H2O + H(+) [RHEA:39787]
  (5Z,8Z,11Z,14Z)-eicosatetraenoate + reduced [NADPH--hemoprotein reductase] + O2 => (8R,9S)-epoxy-(5Z,11Z,14Z)-eicosatrienoate + oxidized [NADPH--hemoprotein reductase] + H2O + H(+) [RHEA:49884]
  (5Z,8Z,11Z,14Z)-eicosatetraenoate + reduced [NADPH--hemoprotein reductase] + O2 => (11R,12S)-epoxy-(5Z,8Z,14Z)-eicosatrienoate + oxidized [NADPH--hemoprotein reductase] + H2O + H(+) [RHEA:49880]
  (5Z,8Z,11Z,14Z)-eicosatetraenoate + reduced [NADPH--hemoprotein reductase] + O2 => (14S,15R)-epoxy-(5Z,8Z,11Z)-eicosatrienoate + oxidized [NADPH--hemoprotein reductase] + H2O + H(+) [RHEA:49856]
  (5Z,8Z,11Z,14Z)-eicosatetraenoate + reduced [NADPH--hemoprotein reductase] + O2 => (14R,15S)-epoxy-(5Z,8Z,11Z)-eicosatrienoate + oxidized [NADPH--hemoprotein reductase] + H2O + H(+) [RHEA:49860]
  (5Z,8Z,11Z,14Z,17Z)-eicosapentaenoate + reduced [NADPH--hemoprotein reductase] + O2 => (17R,18S)-epoxy-(5Z,8Z,11Z,14Z)-eicosatetraenoate + oxidized [NADPH--hemoprotein reductase] + H2O + H(+) [RHEA:39779]
  (4Z,7Z,10Z,13Z,16Z,19Z)-docosahexaenoate + reduced [NADPH--hemoprotein reductase] + O2 => (19S,20R)-epoxy-(4Z,7Z,10Z,13Z,16Z)-docosapentaenoate + oxidized [NADPH--hemoprotein reductase] + H2O + H(+) [RHEA:52124]
  (4Z,7Z,10Z,13Z,16Z,19Z)-docosahexaenoate + reduced [NADPH--hemoprotein reductase] + O2 => (19R,20S)-epoxy-(4Z,7Z,10Z,13Z,16Z)-docosapentaenoate + oxidized [NADPH--hemoprotein reductase] + H2O + H(+) [RHEA:52120]
  all-trans-retinol + reduced [NADPH--hemoprotein reductase] + O2 => all-trans-retinal + oxidized [NADPH--hemoprotein reductase] + 2 H2O + H(+) [RHEA:42092]
  all-trans-retinal + reduced [NADPH--hemoprotein reductase] + O2 => all-trans-retinoate + oxidized [NADPH--hemoprotein reductase] + H2O + 2 H(+) [RHEA:42088]
  (13S)-hydroperoxy-(9Z,11E)-octadecadienoate => 13-oxo-(9Z,11E)-octadecadienoate + H2O [RHEA:48716]
  (12S)-hydroperoxy-(5Z,8Z,10E,14Z)-eicosatetraenoate => 12-oxo-(5Z,8Z,10E,14Z)-eicosatetraenoate + H2O [RHEA:37947]
  (15S)-hydroperoxy-(5Z,8Z,11Z,13E)-eicosatetraenoate => 15-oxo-(5Z,8Z,11Z,13E)-eicosatetraenoate + H2O [RHEA:48636]
  (5S)-hydroperoxy-(6E,8Z,11Z,14Z)-eicosatetraenoate => 5-oxo-(6E,8Z,11Z,14Z)-eicosatetraenoate + H2O [RHEA:48632]
  Cofactors: heme
  Location: Endoplasmic reticulum membrane; Peripheral membrane protein. Mitochondrion inner membrane; Peripheral membrane protein. Microsome membrane; Peripheral membrane protein. Cytoplasm
  Evidence for the pathway: by similarity

Pathway: fatty acid metabolism (lipid metabolism) in Ovis aries (Sheep).
